# aliphatic desulfoglucosinolate sulfotransferase
KEGG ortholog K22321
Symbol: ST5B_C, SOT18_17
EC: 2.8.2.38

Reactions catalysed
* 3-Methylthiopropyl-desulfoglucosinolate + 3'-Phosphoadenylyl sulfate <=> Glucoiberverin + Adenosine 3',5'-bisphosphate (R08669)
* 4-Methylthiobutyl-desulfoglucosinolate + 3'-Phosphoadenylyl sulfate <=> Glucoerucin + Adenosine 3',5'-bisphosphate (R08671)
* 3'-Phosphoadenylyl sulfate + 7-Methylthioheptyl-desulfoglucosinolate <=> Adenosine 3',5'-bisphosphate + 7-Methylthioheptyl glucosinolate (R11887)
* 3'-Phosphoadenylyl sulfate + 8-Methylthiooctyl-desulfoglucosinolate <=> Adenosine 3',5'-bisphosphate + 8-Methylthiooctyl glucosinolate (R11888)

Pathways
* Glucosinolate biosynthesis (map00966)
* Biosynthesis of secondary metabolites (map01110)

Modules
* Glucosinolate biosynthesis, homomethionine => glucoiberverin / dihomomethionine => glucoerucin (M01064)

Functional classification
* Enzymes > 2. Transferases > 2.8  Transferring sulfur-containing groups > 2.8.2  Sulfotransferases > 2.8.2.38  aliphatic desulfoglucosinolate sulfotransferase

Genes in model organisms
* Arabidopsis thaliana (thale cress): SOT17, SOT18

Cross-references
* GO: 0047364

References
* Klein M and Papenbrock J. Kinetics and substrate specificities of desulfo-glucosinolate sulfotransferases in Arabidopsis thaliana. Physiol Plant 135:140-9 (2009) doi:10.1111/j.1399-3054.2008.01182.x
* Piotrowski M et al. Desulfoglucosinolate sulfotransferases from Arabidopsis thaliana catalyze the final step in the biosynthesis of the glucosinolate core structure. J Biol Chem 279:50717-25 (2004) doi:10.1074/jbc.M407681200
